Coronavirus disease-2019: A review on the disease exacerbation via cytokine storm and concurrent management
Coronavirus disease-2019: A review on the disease exacerbation via cytokine storm and concurrent management. Haripriya Sunkara, et al. Int Immunopharmacol. 2021 Oct;99:108049-108049. PMC8343371, F1

Mechanism of SARS-CoV-2 cell entry. (A) Non-endosomal Pathway. SARS- CoV-2 upon contact with host cell surface, spike protein (SP) projecting from the viral cell surface, first undergoes proteolytic cleavage by TMPRSS2 and exposes its receptor binding domain (RBD) and attaches to the ACE-2 receptor on host cell surface via SP. TMPRSS2 also cleaves ACE-2 along with ADAM17 because of which shedding of ACE-2 ectodomain occurs which can still bind to virus. After its attachment, virus fuses with host cell and releases its genome. Viral RNA undergoes transcription, translation and form new viral particles, new viral particles then release from host cell. TMPRSS2 inhibitors may inhibit TMPRSS and thereby exposure of RBD to ACE-2. (B) Endosomal Pathway. SARS-CoV-2 upon contact with host cell surface, signals the host cell and forms a vesicle enclosing virus–ACE-2 complex. Then endocytosis of virus-ACE-2 complex occurs, into the host cell cytoplasm followed by H+ influx into endosome. Decreased pH in endosome activates Cathepsin L, which cleaves SP of virus. Then virus fuses with endosomal membrane and releases its genome. Viral genome transcribes and translates into viral particles, viral particles fuse and release out of host cell. Cathepsin L inhibitors may inhibit Cathepsin L cleavage of viral SP.

Text mining of the figure suggests these Homo sapiens genes: TMPRSS2, ADAM17, ACE2
Text mining of the figure suggests these Mus musculus genes: Tmprss2, Adam17, Ace2
